2-Acyl-sn-glycero-3-phosphoglycerol octadec-11-enoyl (cpd15349) in ModelSEED biochemistry

formula C24H46O9P, charge -1, mass 509.0

BiGG 2agpg181

Formed in:
- 2-Acyl-sn-glycero-3-phosphoglycerol octadec-11-enoyl [outside] <=> 2-Acyl-sn-glycero-3-phosphoglycerol octadec-11-enoyl [inside] (rxn07959)
- H2O + Phosphatidylglycerol dioctadec-11-enoyl <=> H+ + octadecenoate + 2-Acyl-sn-glycero-3-phosphoglycerol octadec-11-enoyl (rxn09143, EC 3.1.1.32)
Consumed in:
- ATP + octadecenoate + 2-Acyl-sn-glycero-3-phosphoglycerol octadec-11-enoyl <=> PPi + AMP + Phosphatidylglycerol dioctadec-11-enoyl (rxn07966, EC 2.3.1.40)
- 2-Acyl-sn-glycero-3-phosphoglycerol octadec-11-enoyl + Phosphatidylglycerol dioctadec-11-enoyl <=> Glycerophosphoglycerol + acyl phosphatidylglycerol octadec-11-enoyl (rxn08837)
- H2O + 2-Acyl-sn-glycero-3-phosphoglycerol octadec-11-enoyl <=> H+ + Glycerophosphoglycerol + octadecenoate (rxn08851, EC 3.1.1.5)